VEGFC: pathway-derived functional interactions
Reactome functional interaction network. Organism: Homo sapiens.

- VEGFC acts on [activation, same reaction] GRB2, SHC1, SOS1.
- VEGFC acts on [activation] MAP2K4, PIK3CA, PIK3R1.
- VEGFC is functionally linked, without direction, to [same complex, shared input] CRK, FLT4, ITGA9, ITGB1, KDR, NRP2.
- VEGFC is functionally linked, without direction, to [same complex] VEGFD.